MNXR122848: reaction in the MetaNetX namespace

Reaction: O-(S-3R-hydroxyhexanoylpantetheine-4'-phosphoryl)-L-serine residue = O-(S-2E-hexenoylpantetheine-4'-phosphoryl)-L-serine residue + H2O
Mass and charge balanced.
Compounds:
- O-(S-3R-hydroxyhexanoylpantetheine-4'-phosphoryl)-L-serine residue (MNXM12845; chebi:78457), C20H35N3O10PS*2, charge -1, SMILES [*]N[C@@H](COP(=O)([O-])OCC(C)(C)[C@@H](O)C(=O)NCCC(=O)NCCSC(=O)C[C@H](O)CCC)C([*])=O
- O-(S-2E-hexenoylpantetheine-4'-phosphoryl)-L-serine residue (MNXM728715; chebi:78458), C20H33N3O9PS*2, charge -1, SMILES [*]N[C@@H](COP(=O)([O-])OCC(C)(C)[C@@H](O)C(=O)NCCC(=O)NCCSC(=O)/C=C/CCC)C([*])=O
- H2O (WATER; mnx:WATER), H2O, charge 0, SMILES [H]O[H]
EC numbers: 2.3.1.85 (fatty-acid synthase system); 2.3.1.86 (fatty-acyl-CoA synthase system); 4.2.1.59 (3-hydroxyacyl-[acyl-carrier-protein] dehydratase)

The same reaction in each source database:
- MetaCyc RXN-9520: a (3R)-3-hydroxyhexanoyl-[acp] => a (2E)-hex-2-enoyl-[acp] + H2O
- MetaCyc RXN66-620: a (3R)-3-hydroxyhexanoyl-[acp domain within a fatty acid synthase] => a (2E)-hex-2-enoyl-[acp domain within a fatty acid synthase] + H2O
